Liver Injury
Key event 1549, AOP-Wiki

Level of organisation: Organ
Upstream events: Necrotic Tissue; Activation, Stellate cell; Apoptosis

Part of:
- Mitochondrial complex inhibition leading to liver injury (AOP 273, as adverse outcome)
- IKK complex inhibition leading to liver injury (AOP 278, as adverse outcome)
- Inhibition of N-linked glycosylation leads to liver injury (AOP 285, as adverse outcome)

How it works:
Hepatic Injury after apoptosis.(Landesmann, 2016)
Liver injury is the altered state of the liver wherein the normal homeostasis of all process in the liver are perturbed.
4 types of liver injury are distinguished in patients:
Hepatocellular
(= acute hepatitis)
Characteristics = elevation of serum transaminases (ALT+AST)
Choleostatic
(= obstruction of the bile duct (bile cannot flow from liver to duodenum))
Characteristics =
a) elevation in serum alkaline phosphatase (ALP) with normal or mild elevations in serum transaminases (ALT+AST)
b) elevated bilirubin levels
Infiltrative
(= sarcoidosis, tuberculosis, liver abscess, metastatic malignancy)
Characteristics =
a) elevation in serum alkaline phosphatase with normal or mild elevations (less than five times normal) in serum transaminases
b) no effects at bilirubin levels
Autoimmune
(= autoimmune disease against liver components)
Characteristics = can present itself as hepatocellular when hepatocytes are target (= autoimmune hepatitis) or cholestatic when biliary ducts is the target (primary biliary cirrhosis)
Drug induced liver injury mostly manifest itself as hepatocellular injury, cholestasis or a mixture of both. In a mixture hepatitis the amount of hepatocellular and cholestatic features vary per case.
Biopsy results with mixed hepatitis is a combination of:
Hepatocellular = liver cell necrosis, inflammation
Choleostatic = bile stasis, portal inflammation, injury of bile ducts
Patient with any kind of mixed hepatitis demonstrates the following symptoms:
First symptoms = Fatigue, anorexia and nausea
Later symptoms = jaundice (=skin and eye white become yellows/greenish) dark urine and pruritus (= sensitization of itch)

How it is measured or detected:
Indicators of liver injury include: Levels of: ALT, AST, ALP, bilirubin, GGT, NTP, Ceruloplasmin, AFP
(Guicciardi et al. 2013)
Test in patients or in vivo(Gowda et al. 2009) (Musana et al. 2004):
· Biochemistry assays
· Levels of: ALT, AST, ALP, bilirubin, GGT, NTP, Ceruloplasmin, AFP,
· Imaging scans
· Ultrasound
· CT
· MRI
· Biopsy

References:
Landesmann, B. (2016). Adverse Outcome Pathway on Protein Alkylation Leading to Liver Fibrosis, (2).
Guicciardi ME, Malhi H, Mott JL, Gores GJ (2013) Apoptosis and Necrosis in the Liver Maria. Compr Physiol 3:977–1010 . doi: 10.1002/cphy.c120020.Apoptosis
Musana, K.A., Yale, S.H. & Abdulkarim, A.S., 2004. Tests of liver injury. Clin Med Res, 2(2), pp.129–131.
Gowda, S. et al., 2009. A review on laboratory liver function tests. The Pan African medical journal, 3(November), p.17. Available at: http://www.ncbi.nlm.nih.gov/pubmed/21532726%5Cnhttp://www.pubmedcentral.nih.gov/articlerender.fcgi?artid=PMC2984286.